SynGO synapse annotation of Ntrk2
Organism: Mus musculus
Type: Gene Ontology causal activity model
Rationale: Transsynaptic effects of TrkB are hard to find in literature. Many papers mention postsynatpic effects BDNF/trkb, but for transsynaptic signaling the source of BDNF and the location of Trkb are important. Very few papers show this apart from [pmid:24991961], a very complicated paper, but showing presynaptic release of BDNF onto striatal neurons that require TrkB for a response. 11/12/2017 Pim -This paper studies the BDNF communication between the presynaptic cortical neurons and postsynaptic spiny projection neurons (SPNs). The authors show that long-lasting enhancement in postsynaptic glutamate receptor currents that is known to be mediated by presynaptic release by cortical neurons of BDNF on these neurons (PMID:20980601), requires TrkB activation, postsynaptic NMDA receptors (NMDARs) and G-protein coupled receptors (GPCRs) linked to activation of protein kinase A (PKA) all in the postsynaptic compartment. - In my opinion the site of action for TrkB is not directly shown to be in the postsynapse, but I have allowed the term 'trans-synaptic' based on the authors intent: "Previous work had shown that corticostriatal long-term potentiation (LTP) in SPNs required BDNF activation of postsynaptic TrkBRs (Jia et al., 2010). This form of synaptic plasticity is postsynaptically induced and expressed, making it an ideal assay of postsynaptic TrkBR signaling.". Experimental description: "Parasagittal brain slices (275 um) were prepared from .... transgenic mice...."
Gene products: Ntrk2

Annotated activities:
1. activity of Ntrk2 [PMID 24991961]
   part of: trans-synaptic signaling by BDNF, modulating synaptic transmission (occurs in striatum) [PMID 24991961]